Organism: multiple species (generic pathway)

Steps (the source gives no order; links and order are inferred where one step's product is used by another):

1. State transition
Equation: ATP + HCO3 - + Pyruvate => ADP + Pi + Oxaloacetate
Catalyst: Pyruvate Carboxylase
Where:
  ATP + HCO3 - = ATP + CoA-SH
  Pyruvate Carboxylase: family of Homo sapiens PC; Aspergillus nidulans FGSC A4 ANIA_04462; Bos taurus PC; Caenorhabditis briggsae A0AAE9F443; Caenorhabditis elegans pyc-1; Canis lupus familiaris PC; Macaca mulatta PC; Mus musculus Pcx; Pan troglodytes PC; Pseudomonas aeruginosa PAO1 PA1400; Rattus norvegicus Pc; Saccharomyces cerevisiae S288C PYC2, PYC1; Schizosaccharomyces pombe 972h- pyr1
Followed by: step 6, step 5

2. State transition
Equation: NAD+ + Malate => NADPH + H+ + Oxaloacetate
Catalyst: Malate Dehydrogenase
Where:
  Malate Dehydrogenase: family of Bacillus subtilis subsp. subtilis str. 168 yjmC; Methanocaldococcus jannaschii DSM 2661 comC; Pseudomonas aeruginosa PAO1 lhpD
Followed by: step 6, step 5

3. State transition
Equation: Pyruvate + NAD+ + CoA-SH => Acetyl-CoA + NADH + CO2
Catalyst: Pyruvate Dehydrogenase
Where:
  Pyruvate Dehydrogenase: family of Homo sapiens PDHA1, PDHA2; Arabidopsis thaliana PDH-E1 ALPHA; Chlamydia trachomatis D/UW-3/CX pdhA; Mus musculus Pdha1, Pdha2; Mycobacterium tuberculosis H37Rv Rv0843; Oryza sativa Japonica Group Os02g0739600; Pyrobaculum aerophilum str. IM2 PAE2644; Saccharomyces cerevisiae S288C PDA1; Schizosaccharomyces pombe 972h- pda1; Streptomyces coelicolor A3(2) SCO1270; Synechocystis sp. PCC 6803 substr. Kazusa pdhA
Followed by: step 4, step 6, step 7

4. Heterodimer association
Equation: Citrate + Acetyl-CoA + ATP + CoA-SH => ADP + Pi + Oxaloacetate
Catalyst: Citrate Lyase
Where:
  Citrate Lyase: family of Homo sapiens ACLY, CLYBL; Bos taurus CLYBL, ACLY; Caenorhabditis elegans C01G10.7; Canis lupus familiaris ACLY; Deinococcus radiodurans R1 = ATCC 13939 = DSM 20539 DR_1240, DR_2206; Escherichia coli K-12 citE; Fusobacterium nucleatum subsp. nucleatum ATCC 25586 citE; Gallus gallus ACLY; Halobacterium salinarum NRC-1 citE; Monodelphis domestica A0A5F8GL12; Mus musculus Acly, Clybl; Mycobacterium tuberculosis H37Rv Rv3075c, citE; Pan troglodytes CLYBL, ACLY; Pseudomonas aeruginosa PAO1 PA0883; Rattus norvegicus Clybl, Acly; Saccharolobus solfataricus P2 citE; Streptomyces coelicolor A3(2) SCP1.302, SCO2033, SCO6471
Followed by: step 6, step 5

5. State transition
Equation: Oxaloacetate => Acetyl-CoA
Followed by: step 4, step 6, step 7

6. Heterodimer association
Equation: Acetyl-CoA + Oxaloacetate => Citrate
Catalyst: Citrate Synthetase
Where:
  Citrate Synthetase: family of Homo sapiens CS; Bos taurus CS; Canis lupus familiaris CS; Escherichia coli K-12 gltA; Macaca mulatta CS; Mus musculus Cs, Csl; Mycobacterium tuberculosis H37Rv citA; Neurospora crassa OR74A cit-1; Pyrobaculum aerophilum str. IM2 PAE3584; Rattus norvegicus Cs; Saccharomyces cerevisiae S288C CIT1; Streptomyces coelicolor A3(2) SCO4388
Followed by: step 4

7. State transition
Equation: GTP + Acetyl-CoA => GDP + CO2 + Phosphoenolpyruvate
Catalyst: Phosphoenolpyruvate Carboxykinase
Where:
  Phosphoenolpyruvate Carboxykinase: family of Homo sapiens PCK1; Canis lupus familiaris PCK1; Drosophila melanogaster Pepck1; Macaca mulatta PCK1; Mus musculus Pck1; Pan troglodytes PCK1; Rattus norvegicus Pck1; Saccharolobus solfataricus P2 pckG
Followed by: step 8

8. State transition
Equation: ATP + Phosphoenolpyruvate => Pyruvate + ADP
Catalyst: Pyruvate Kinase
Where:
  Pyruvate Kinase: family of Homo sapiens PKM, PKLR; Arabidopsis thaliana At3g55650, At3g55810, MBK5.16, At3g25960, MAH20.13; Bos taurus PKM; Caenorhabditis briggsae A0AAE9AEK7; Caenorhabditis elegans pyk-2; Gallus gallus PKM; Macaca mulatta PKLR; Mus musculus Pklr, Pkm; Mycobacterium tuberculosis H37Rv pyk; Pan troglodytes PKLR, PKM; Pseudomonas aeruginosa PAO1 pykA; Pyrobaculum aerophilum str. IM2 pyk; Rattus norvegicus Pkm, Pklr; Saccharolobus solfataricus P2 pyK; Synechocystis sp. PCC 6803 substr. Kazusa pyk2

9. State transition
Equation: Pyruvate => Alanine
Followed by: step 10

10. State transition
Equation: Alanine => Pyruvate
Catalyst: Aminotransefrase
Where:
  Aminotransefrase: family of Arabidopsis thaliana AGT3; Pseudomonas aeruginosa PAO1 bauA

11. State transition
Equation: NADP+ + Malate => NADPH + H++ CO2 + Pyruvate
Catalyst: Malic enzyme
Where:
  Malic enzyme: family of Homo sapiens ME1; Giardia lamblia ATCC 50803 GL50803_0014285; Macaca mulatta ME1; Mus musculus Me1; Pan troglodytes ME1; Rattus norvegicus Me1; Saccharomyces cerevisiae S288C MAE1

12. State transition
Equation: Lactate + NAD+ => NADPH + H+ + Pyruvate
Catalyst: Lactate Dehydrogenase
Where:
  Lactate Dehydrogenase: family of Plasmodium falciparum 3D7 Q76NM3; Trichomonas vaginalis G3 TVAG_171100, TVAG_171090, TVAG_239990, TVAG_371320, A0A8U0WPQ4, TVAG_534540, TVAG_455680

Members (10): ACLY, CLYBL, CS, ME1, PC, PCK1, PDHA1, PDHA2, PKLR, PKM

These steps make up the pathway: Pyruvate metabolism
PANTHER Pathway P02772

Not only does pyruvate join the glycolytic pathway to the TCA cycle, but it is also linked to amino acid metabolism by the transamination reaction and to lipid metabolism by its decarboxylation to acetyl-coA. Another imporatnt feature of the role played by pyruvate is the fact that it is produced in the cytoplasm but both its decarboxylation to acetyl-coA and its carboxylation oxaloacetate take place in the mitochondrial matrix. Thus, pyruvate provides the link between metabolism in the cytoplasm and the pathways that are restricted to the mitochondrial matrix.
Reference: Biochemiscal Pathways - An Atlas of Biochemistry and Molecular Biology Edited by Gerhard Michal
Reference: Color Atlas of Biochemistry by Jan Koolman and Klaus-Heinrich Rohm
Reference: Human Metabolism by Ramsey Bronk